Curated model of A. baumannii ATCC 19606 (BioModels MODEL2406250008): Xylene degradation; rn01100 Metabolic pathways; rn01120 Microbial metabolism in diverse environments; rn01220 Degradation of aromatic compounds
Organism: Acinetobacter baumannii ATCC 19606 = CIP 70.34 = JCM 6841
9 reactions and 4 genes.

- NADH + Oxygen + H+ + Toluate => NAD+ + cis-1,2-Dihydroxy-4-methylcyclohexa-3,5-diene-1-carboxylate in the cytoplasm. Toluate + Oxygen + NADH + H+ REVERSIBLE_RXN_SIGN cis-1,2-Dihydroxy-4-methylcyclohexa-3,5-diene-1-carboxylate + NAD+ Toluate + Oxygen + NADH + H+ (EC 1.14.12.-), encoded by PROKKA_03468 and PROKKA_03467 and PROKKA_03469.
- NAD+ + cis-1,2-Dihydroxy-4-methylcyclohexa-3,5-diene-1-carboxylate => NADH + CO2 + H+ + 4-Methylcatechol in the cytoplasm. cis-1,2-Dihydroxy-4-methylcyclohexa-3,5-diene-1-carboxylate:NAD+ oxidoreductase (decarboxylating) (EC 1.3.1.67), encoded by PROKKA_03466.
- NADP+ + cis-1,2-Dihydroxy-4-methylcyclohexa-3,5-diene-1-carboxylate => NADPH + CO2 + H+ + 4-Methylcatechol in the cytoplasm. cis-1,2-Dihydroxy-4-methylcyclohexa-3,5-diene-1-carboxylate:NADP+ oxidoreductase (decarboxylating) (EC 1.3.1.67), encoded by PROKKA_03466.
- NADPH + Oxygen + H+ + Toluate => NADP+ + cis-1,2-Dihydroxy-4-methylcyclohexa-3,5-diene-1-carboxylate in the cytoplasm. Toluate + Oxygen + NADPH + H+ REVERSIBLE_RXN_SIGN cis-1,2-Dihydroxy-4-methylcyclohexa-3,5-diene-1-carboxylate + NADP+ Toluate + Oxygen + NADPH + H+ (EC 1.14.12.-), encoded by PROKKA_03468 and PROKKA_03467 and PROKKA_03469.
- NADH + Oxygen + H+ + o-Toluate <=> NAD+ + 1,2-Dihydroxy-6-methylcyclohexa-3,5-dienecarboxylate in the cytoplasm. o-Toluate + Oxygen + NADH + H+ REVERSIBLE_RXN_SIGN 1,2-Dihydroxy-6-methylcyclohexa-3,5-dienecarboxylate + NAD+ o-Toluate + Oxygen + NADH + H+ (EC 1.14.12.-), encoded by PROKKA_03468 and PROKKA_03467 and PROKKA_03469.
- NAD+ + 1,2-Dihydroxy-6-methylcyclohexa-3,5-dienecarboxylate <=> NADH + CO2 + H+ + 2,3-Dihydroxytoluene in the cytoplasm. 1,2-Dihydroxy-6-methylcyclohexa-3,5-dienecarboxylate:NAD+ oxidoreductase (decarboxylating) (EC 1.3.1.68), encoded by PROKKA_03466.
- NAD+ + 1,6-Dihydroxy-5-methylcyclohexa-2,4-dienecarboxylate <=> NADH + CO2 + H+ + 2,3-Dihydroxytoluene in the cytoplasm. 1,6-dihydroxy-5-methylcyclohexa-2,4-dienecarboxylate:NAD+ oxidoreductase (decarboxylating) (EC 1.3.1.-), encoded by PROKKA_03466.
- NADH + Oxygen + H+ + m-Methylbenzoate <=> NAD+ + 1,6-Dihydroxy-5-methylcyclohexa-2,4-dienecarboxylate in the cytoplasm. m-Methylbenzoate + NADH + Oxygen + H+ REVERSIBLE_RXN_SIGN 1,6-Dihydroxy-5-methylcyclohexa-2,4-dienecarboxylate + NAD+ m-Methylbenzoate + NADH + Oxygen + H+ (EC 1.14.12.-), encoded by PROKKA_03468 and PROKKA_03467 and PROKKA_03469.
- Formate [cytoplasm] + H+ [cytoplasm] <=> External Formate [extracellular] + External H+ [extracellular]. Formic acid permease (EC 3.7.1.9), no gene assigned.